Thermodynamics of the reactions of transaldolase (EC 2.2.1.2), NIST TECRDB

sedoheptulose 7-phosphate(aq) + D-glyceraldehyde 3-phosphate(aq) = D-erythrose 4-phosphate(aq) + D-fructose 6-phosphate(aq)
  Horecker B.L.; Smyrniotis P.Z.; J. Biol. Chem.; 212 811 (1955). Method: paper chromatography. Buffer: triethanolamine (0.005 mol dm-3).
  - K' 0.82, T 298.15 K, pH 7.6, rating C
sedoheptulose 7-phosphate(aq) + D-glyceraldehyde 3-phosphate(aq) = D-erythrose 4-phosphate(aq) + D-fructose 6-phosphate(aq)
  Racker E.; in "The Enzymes" Vol. 5 2nd edition; P.D. Boyer H. Lardy and K. Myrbdck eds.; Academic Press New York (1961) pp. 407-412. Method: enzymatic assay. Buffer: bicarbonate.
  - K' 1.05, T 310.15 K, pH 7.4, rating B
sedoheptulose 7-phosphate(aq) + D-glyceraldehyde 3-phosphate(aq) = D-erythrose 4-phosphate(aq) + D-fructose 6-phosphate(aq)
  Casazza J.P.; Veech R.L.; Anal. Biochem.; 159 243 (1986). Method: enzymatic assay and spectrophotometry. Buffer: imidazole (0.05 mol dm-3).
  - K' 0.37, T 311.15 K, pH 7, pMg 3, I 0.25 M, rating A
sedoheptulose 7-phosphate(aq) + D-glyceraldehyde 3-phosphate(aq) = D-erythrose 4-phosphate(aq) + D-fructose 6-phosphate(aq)
  Venkataraman R.; Racker E.; J. Biol. Chem.; 236 1876 (1961). Method: enzymatic assay. Buffer: bicarbonate (0.1 mol dm-3).
  - K' 1.05, T 310.15 K, pH 7.4, rating B
D-fructose(aq) + D-glyceraldehyde-3-phosphate(aq) = D-fructose 6-phosphate(aq) + D-glyceraldehyde(aq)
  Bonsignore A.; Pontremoli S.; Grazi E.; Mangiarotti M.; Biochem. Biophys. Res. Commun.; 1 79 (1959). Method: enzymatic assay. Buffer: triethanolamine (0.02 mol dm-3).
  - K' 0.27, T 303.15 K, pH 7.6, rating C